Reaction: CO2 (MNXM13) + glyoxylate (MNXM69) + 2 NH4(+) (MNXM729302) = (S)-ureidoglycolate (MNXM733673)
Not balanced or not checked.
Compounds:
- CO2 (MNXM13; chebi:16526), CO2, charge 0, SMILES O=C=O
- glyoxylate (MNXM69; chebi:36655), C2HO3, charge -1, SMILES O=CC(=O)[O-]
- NH4(+) (MNXM729302; chebi:28938), H4N, charge 1, SMILES [H][N+]([H])([H])[H]
- (S)-ureidoglycolate (MNXM733673; chebi:57296), C3H5N2O4, charge -1, SMILES NC(=O)N[C@@H](O)C(=O)[O-]

The same reaction in each source database:
- ModelSEED: Ureidoglycolate = CO2 + 2 NH3 + Glyoxalate

Names: UREIDOGLYCOLATE-HYDROLASE-RXN; reac_1388

Source identifiers: ModelSEED rxn31102
MetaNetX MNXR179644
